Organism: Lodderomyces parapsilosis (Yeast) (Candida parapsilosis)

Member: NADH-dependent D-xylose reductase, gene XYL1, UniProt Q6Y0Z3, EC 1.1.1.430, 1.1.1.431
  D-xylose + NADH + H(+) => xylitol + NAD(+) [RHEA:27441] PMID:14532079
  D-xylose + NADPH + H(+) => xylitol + NADP(+) [RHEA:27445] PMID:14532079
  Function: Catalyzes the initial reaction in the xylose utilization pathway by reducing D-xylose into xylitol. Xylose is a major component of hemicelluloses such as xylan. Most fungi utilize D-xylose via three enzymatic reactions, xylose reductase (XR), xylitol dehydrogenase (XDH), and xylulokinase, to form xylulose 5-phosphate, which enters pentose phosphate pathway. Preferentially utilizes NADH as a cosubstrate.
  Evidence for the pathway: experimental (PMID:14532079)

Pathway: D-xylose degradation (carbohydrate metabolism) in Lodderomyces parapsilosis (Yeast) (Candida parapsilosis).
